Metabolic reprogramming in BHD-associated kidney cancer
BHD-associated kidney cancer exhibits unique molecular characteristics and a wide variety of variants in chromatin remodeling genes. Hisashi Hasumi, et al. Hum Mol Genet. 2018 Aug 1;27(15):2712-2724. PMC6048985, F6

Metabolic reprogramming in BHD-associated kidney cancer. (A) Metabolites in gycolytic pathway. (B) A scheme of the increased transportation of fatty acids into mitochondria. (C) Metabolites in TCA cycle. Blue or red square box represents data of adjacent normal kidney (normal) or BHD-associated kidney cancer (tumor), respectively. Y-axis represents arbitrary unit of signal intensity detected in LC/MS spectrometry. Upper or lower edge of square box indicates upper or lower quartile, respectively. Upper or lower whisker indicates maximum or minimum of distribution, respectively. Plus indicates mean value. Line inside square box indicates median value. White dot indicates extreme data points. Welch’s two sample t-test was applied to determine whether the means of two populations are different.
